Pathway: pectin degradation
Organism: Brassica napus (Rape)

Class: Glycan metabolism

Sub-pathway: 2-dehydro-3-deoxy-D-gluconate from pectin
Step 1 of 5: Probable pectinesterase/pectinesterase inhibitor, gene BP19, UniProt P41510, EC 3.1.1.11
  [(1->4)-alpha-D-galacturonosyl methyl ester](n) + n H2O = [(1->4)-alpha-D-galacturonosyl](n) + n methanol + n H(+) [RHEA:22380]
  Location: Secreted, cell wall
  Function: Acts in the modification of cell walls via demethylesterification of cell wall pectin.
